diisobutyl phthalate
organism not stated, Comparative Toxicogenomics Database, MeSH C025605

Diisobutyl phthalate binds to protein:
- AR (PMID 25349334)
